Reaction: H2O + N-Acetyl-D-glucosamine <-> Acetate + D-Glucosamine (SABIO-RK)
Pathways: Amino sugar and nucleotide sugar metabolism; Metabolic pathways
KEGG Reaction: R01200
MetaNetX Reaction: MNXR172226

Bacillus anthracis: In linear amides (EC 3.5.1), bshB1 (Q81ST8). Source: Cross-functionalities of Bacillus deacetylases involved in bacillithiol biosynthesis and bacillithiol-S-conjugate detoxification pathways (PMID 23758290).
  - H2O + N-Acetyl-D-glucosamine => D-Glucosamine + Acetate; rate law Michaelis-Menten; recombinant; pH 7.4, 37 °C; concentration(unknown compound) 0.0005 to 0.1 mg/ml, Km(N-Acetyl-D-glucosamine) 0.0571 ± 0.0085 M, concentration(N-Acetyl-D-glucosamine) 0 to 0.15 M, kcat 0.0033 ± 0.00014 s^-1, kcat/Km(N-Acetyl-D-glucosamine) 0.058 ± 0.01 M^-1 s^-1
  - N-Acetyl-D-glucosamine + H2O => Acetate + D-Glucosamine
Bacillus cereus: In linear amides (EC 3.5.1), bshB1 (Q81FP2). Source: Cross-functionalities of Bacillus deacetylases involved in bacillithiol biosynthesis and bacillithiol-S-conjugate detoxification pathways (PMID 23758290).
  - H2O + N-Acetyl-D-glucosamine => D-Glucosamine + Acetate; rate law Michaelis-Menten; recombinant; pH 7.4, 37 °C; kcat/Km(N-Acetyl-D-glucosamine) 0.12 ± 0.014 M^-1 s^-1, concentration(unknown compound) 0.0005 to 0.1 mg/ml, kcat 0.002 ± 0.0001 s^-1, concentration(N-Acetyl-D-glucosamine) 0 to 0.15 M, Km(N-Acetyl-D-glucosamine) 0.0169 ± 0.0018 M